afzelechin
Rattus norvegicus, Comparative Toxicogenomics Database, MeSH C510796

Interactions in context:
- afzelechin inhibits the reaction [decamethrin results in increased expression of AGER mRNA] (PMID 39971138)
- afzelechin inhibits the reaction [decamethrin results in increased expression of AGER protein] (PMID 39971138)
- afzelechin inhibits the reaction [decamethrin results in increased expression of ALPL protein] (PMID 39971138)
- afzelechin inhibits the reaction [decamethrin results in increased expression of BAX protein] (PMID 39971138)
- afzelechin inhibits the reaction [decamethrin results in decreased expression of BCL2 protein] (PMID 39971138)
- afzelechin inhibits the reaction [decamethrin results in increased expression of and results in increased activity of CASP3 protein] (PMID 39971138)
- afzelechin inhibits the reaction [decamethrin results in increased expression of and results in increased activity of CASP9 protein] (PMID 39971138)
- afzelechin inhibits the reaction [decamethrin results in increased expression of GGT1 protein] (PMID 39971138)
- afzelechin inhibits the reaction [decamethrin results in increased expression of GOT1 protein] (PMID 39971138)
- afzelechin inhibits the reaction [decamethrin results in increased expression of GPT protein] (PMID 39971138)
- afzelechin inhibits the reaction [decamethrin results in decreased activity of GSR protein] (PMID 39971138)
- afzelechin inhibits the reaction [decamethrin results in decreased activity of GST protein] (PMID 39971138)
- afzelechin inhibits the reaction [decamethrin results in increased expression of HMGB1 mRNA] (PMID 39971138)
- afzelechin inhibits the reaction [decamethrin results in increased expression of HMGB1 protein] (PMID 39971138)
- afzelechin inhibits the reaction [decamethrin results in decreased activity of HMOX1 protein] (PMID 39971138)
- afzelechin inhibits the reaction [decamethrin results in increased expression of IL1B mRNA] (PMID 39971138)
- afzelechin inhibits the reaction [decamethrin results in increased expression of IL1B protein] (PMID 39971138)
- afzelechin inhibits the reaction [decamethrin results in increased expression of IL6 mRNA] (PMID 39971138)
- afzelechin inhibits the reaction [decamethrin results in increased expression of IL6 protein] (PMID 39971138)
- afzelechin inhibits the reaction [decamethrin results in increased expression of MYD88 mRNA] (PMID 39971138)
- afzelechin inhibits the reaction [decamethrin results in increased expression of PTGS2 mRNA] (PMID 39971138)
- afzelechin inhibits the reaction [decamethrin results in increased expression of PTGS2 protein] (PMID 39971138)
- afzelechin inhibits the reaction [decamethrin results in increased expression of RELA mRNA] (PMID 39971138)
- afzelechin inhibits the reaction [decamethrin results in increased expression of RELA protein] (PMID 39971138)
- afzelechin inhibits the reaction [decamethrin results in increased expression of TLR4 mRNA] (PMID 39971138)
- afzelechin inhibits the reaction [decamethrin results in increased expression of TLR4 protein] (PMID 39971138)
- afzelechin inhibits the reaction [decamethrin results in increased expression of TNF protein] (PMID 39971138)

Effects on cell and tissue processes:
- afzelechin inhibits the reaction [decamethrin results in increased negative regulation of glutathione biosynthetic process], in Liver (PMID 39971138)
- afzelechin inhibits the reaction [decamethrin results in increased negative regulation of superoxide dismutase activity], in Liver (PMID 39971138)
- afzelechin inhibits the reaction [decamethrin results in increased positive regulation of apoptotic process], in Liver (PMID 39971138)
- afzelechin inhibits the reaction [decamethrin results in increased positive regulation of inflammatory response], in Liver (PMID 39971138)
- afzelechin inhibits the reaction [decamethrin results in increased positive regulation of lipid catabolic process], in Liver (PMID 39971138)
- afzelechin inhibits the reaction [decamethrin results in increased positive regulation of necrotic cell death], in Liver (PMID 39971138)
- afzelechin inhibits the reaction [decamethrin results in increased positive regulation of reactive oxygen species biosynthetic process], in Liver (PMID 39971138)
